Triglucosyl-1,2 diisopentadecanoylglycerol (cpd15713) in ModelSEED biochemistry

formula C51H94O20, charge 0, mass 1026.0

Formed in:
- UDP-glucose + Diglucosyl-1,2 diisopentadecanoylglycerol <=> UDP + H+ + Triglucosyl-1,2 diisopentadecanoylglycerol (rxn10250)
Consumed in:
- 0.01816 phosphatidylethanolamine ditetradecanoyl + 0.07327 phosphatidylethanolamine dihexadecanoyl + 0.02483 phosphatidylethanolamine dioctadecanoyl + 0.005699 Phosphatidylglycerol ditetradecanoyl + 0.02308 Phosphatidylglycerol dihexadecanoyl + 0.007846 Phosphatidylglycerol dioctadecanoyl + 0.05369 Diisoheptadecanoylphosphatidylethanolamine + 0.1262 Dianteisoheptadecanoylphosphatidylethanolamine + 0.008684 Diisotetradecanoylphosphatidylethanolamine + 0.1459 Diisopentadecanoylphosphatidylethanolamine + 0.2473 Dianteisopentadecanoylphosphatidylethanolamine + 0.0341 Diisohexadecanoylphosphatidylethanolamine + 0.008709 Triglucosyl-1,2 dipalmitoylglycerol + 0.002095 Triglucosyl-1,2 dimyristoylglycerol + 0.003029 Triglucosyl-1,2 distearoylglycerol + 0.006468 Triglucosyl-1,2 diisoheptadecanoylglycerol + 0.0152 Triglucosyl-1,2 dianteisoheptadecanoylglycerol + 0.001002 Triglucosyl-1,2 diisotetradecanoylglycerol + 0.0171 Triglucosyl-1,2 diisopentadecanoylglycerol + 0.02897 Triglucosyl-1,2 dianteisopentadecanoylglycerol + 0.004053 Triglucosyl-1,2 diisohexadecanoylglycerol + 0.01694 Diisoheptadecanoylphosphatidylglycerol + 0.03982 Dianteisoheptadecanoylphosphatidylglycerol + 0.002726 Diisotetradecanoylphosphatidylglycerol + 0.04589 Diisopentadecanoylphosphatidylglycerol + 0.07776 Dianteisopentadecanoylphosphatidylglycerol + 0.01074 Diisohexadecanoylphosphatidylglycerol + 0.01447 Diglucosyl-1,2 dipalmitoylglycerol + 0.003517 Diglucosyl-1,2 dimyristoylglycerol + 0.004989 Diglucosyl-1,2 distearoylglycerol + 0.0107 Diglucosyl-1,2 diisoheptadecanoylglycerol + 0.02515 Diglucosyl-1,2 dianteisoheptadecanoylglycerol + 0.001682 Diglucosyl-1,2 diisotetradecanoylglycerol + 0.02855 Diglucosyl-1,2 diisopentadecanoylglycerol + 0.04838 Diglucosyl-1,2 dianteisopentadecanoylglycerol + 0.006735 Diglucosyl-1,2 diisohexadecanoylglycerol + 0.01119 Monoglucosyl-1,2 dipalmitoylglycerol + 0.00276 Monoglucosyl-1,2 dimyristoylglycerol + 0.003807 Monoglucosyl-1,2 distearoylglycerol + 0.008216 Monoglucosyl-1,2 diisoheptadecanoylglycerol + 0.01931 Monoglucosyl-1,2 dianteisoheptadecanoylglycerol + 0.00132 Monoglucosyl-1,2 diisotetradecanoylglycerol + 0.02224 Monoglucosyl-1,2 diisopentadecanoylglycerol + 0.03768 Monoglucosyl-1,2 dianteisopentadecanoylglycerol + 0.005208 Monoglucosyl-1,2 diisohexadecanoylglycerol + 0.002845 Palmitoyllysylphophatidylglycerol + 0.0006934 Myristoyllysylphophatidylglycerol + 0.0009777 Stearoyllysylphophatidylglycerol + 0.0021 Isoheptadecanoyllysylphophatidylglycerol + 0.004935 Anteisoheptadecanoyllysylphophatidylglycerol + 0.0003316 Isotetradecanoyllysylphophatidylglycerol + 0.005621 Isopentadecanoyllysylphophatidylglycerol + 0.009523 Anteisopentadecanoyllysylphophatidylglycerol + 0.001324 Isohexadecanoyllysylphophatidylglycerol + 0.0005977 Palmitoylcardiolipin (B. subtilis) + 0.0001484 Myristoylcardiolipin (B. subtilis) + 0.0002022 Stearoylcardiolipin (B. subtilis) + 0.0004375 Isoheptadecanoylcardiolipin (B. subtilis) + 0.001028 Anteisoheptadecanoylcardiolipin (B. subtilis) + 0.001192 Isopentadecanoylcardiolipin (B. subtilis) + 0.002019 Anteisopentadecanoylcardiolipin (B. subtilis) + 0.0002781 Isohexadecanoylcardiolipin (B. subtilis) <=> Lipid composition of B. subtilis (rxn10201)
- 0.0115188 Phosphatidylglycerol ditetradecanoyl + 0.0466491 Phosphatidylglycerol dihexadecanoyl + 0.0158583 Phosphatidylglycerol dioctadecanoyl + 0.0176025 Triglucosyl-1,2 dipalmitoylglycerol + 0.00423439 Triglucosyl-1,2 dimyristoylglycerol + 0.00612218 Triglucosyl-1,2 distearoylglycerol + 0.0130731 Triglucosyl-1,2 diisoheptadecanoylglycerol + 0.0307221 Triglucosyl-1,2 dianteisoheptadecanoylglycerol + 0.00202523 Triglucosyl-1,2 diisotetradecanoylglycerol + 0.0345623 Triglucosyl-1,2 diisopentadecanoylglycerol + 0.0585539 Triglucosyl-1,2 dianteisopentadecanoylglycerol + 0.00819188 Triglucosyl-1,2 diisohexadecanoylglycerol + 0.0342389 Diisoheptadecanoylphosphatidylglycerol + 0.0804838 Dianteisoheptadecanoylphosphatidylglycerol + 0.00550976 Diisotetradecanoylphosphatidylglycerol + 0.0927524 Diisopentadecanoylphosphatidylglycerol + 0.157168 Dianteisopentadecanoylphosphatidylglycerol + 0.0217076 Diisohexadecanoylphosphatidylglycerol + 0.0292466 Diglucosyl-1,2 dipalmitoylglycerol + 0.00710852 Diglucosyl-1,2 dimyristoylglycerol + 0.0100837 Diglucosyl-1,2 distearoylglycerol + 0.0216267 Diglucosyl-1,2 diisoheptadecanoylglycerol + 0.0508329 Diglucosyl-1,2 dianteisoheptadecanoylglycerol + 0.00339964 Diglucosyl-1,2 diisotetradecanoylglycerol + 0.057705 Diglucosyl-1,2 diisopentadecanoylglycerol + 0.0977851 Diglucosyl-1,2 dianteisopentadecanoylglycerol + 0.0136127 Diglucosyl-1,2 diisohexadecanoylglycerol + 0.0226171 Monoglucosyl-1,2 dipalmitoylglycerol + 0.00557848 Monoglucosyl-1,2 dimyristoylglycerol + 0.00769467 Monoglucosyl-1,2 distearoylglycerol + 0.0166061 Monoglucosyl-1,2 diisoheptadecanoylglycerol + 0.0390292 Monoglucosyl-1,2 dianteisoheptadecanoylglycerol + 0.00266797 Monoglucosyl-1,2 diisotetradecanoylglycerol + 0.0449513 Monoglucosyl-1,2 diisopentadecanoylglycerol + 0.0761584 Monoglucosyl-1,2 dianteisopentadecanoylglycerol + 0.0105264 Monoglucosyl-1,2 diisohexadecanoylglycerol + 0.00575028 Palmitoyllysylphophatidylglycerol + 0.00140149 Myristoyllysylphophatidylglycerol + 0.00197612 Stearoyllysylphophatidylglycerol + 0.0042445 Isoheptadecanoyllysylphophatidylglycerol + 0.00997457 Anteisoheptadecanoyllysylphophatidylglycerol + 0.000670226 Isotetradecanoyllysylphophatidylglycerol + 0.0113611 Isopentadecanoyllysylphophatidylglycerol + 0.0192478 Anteisopentadecanoyllysylphophatidylglycerol + 0.00267606 Isohexadecanoyllysylphophatidylglycerol + 0.00120806 Palmitoylcardiolipin (B. subtilis) + 0.000299945 Myristoylcardiolipin (B. subtilis) + 0.000408685 Stearoylcardiolipin (B. subtilis) + 0.00088427 Isoheptadecanoylcardiolipin (B. subtilis) + 0.00207778 Anteisoheptadecanoylcardiolipin (B. subtilis) + 0.00240926 Isopentadecanoylcardiolipin (B. subtilis) + 0.00408078 Anteisopentadecanoylcardiolipin (B. subtilis) + 0.000562093 Isohexadecanoylcardiolipin (B. subtilis) <=> Lipid composition of B. subtilis (rxn13568)